MNXR150619: nitrite:nitrite oxidoreductase

Reaction: 3 nitrite + 3 H(+) = 2 nitric oxide + nitric acid + H2O
Mass and charge balanced.
Compounds:
- nitrite (MNXM107; chebi:16301), NO2, charge -1, SMILES O=N[O-]
- H(+) (MNXM1; mnx:PROTON), H, charge 1, SMILES [H+]
- nitric oxide (MNXM1107902; chebi:16480), NO, charge 0, SMILES [N]=O
- nitric acid (MNXM732399; chebi:48107), HNO3, charge 0, SMILES [H]O[N+](=O)[O-]
- H2O (WATER; mnx:WATER), H2O, charge 0, SMILES [H]O[H]
EC numbers: 1.7.6.1 (nitrite dismutase)

The same reaction in each source database:
- KEGG R09751 (nitrite:nitrite oxidoreductase): 3 Nitrite <=> 2 Nitric oxide + Nitrate + H2O
